Octanoyltransferase (lipB, PA3997); also called Lipoate-protein ligase B, Lipoyl/octanoyl transferase, Octanoyl-[acyl-carrier-protein]-protein N-octanoyltransferase

Organism: Pseudomonas aeruginosa PAO1
Location: Cytoplasm (Potential)
General function: Involved in catalytic activity
Specific function: Catalyzes the transfer of endogenously produced octanoic acid from octanoyl-acyl-carrier-protein onto the lipoyl domains of lipoate-dependent enzymes. Lipoyl-ACP can also act as a substrate although octanoyl-ACP is likely to be the physiological substrate

Reactions
Octanoyl-[acp] + Apoprotein + Protein <=> Protein N6-(octanoyl)lysine + Acyl-carrier protein
Lipoyl-[acp] + Apoprotein <=> Protein N6-(lipoyl)lysine + Acyl-carrier protein
Octanoyl-[acyl-carrier protein] + apoprotein => [acyl carrier protein] + Protein N6-(octanoyl)lysine
Lipoyl-ACP + apoprotein => Protein N6-(lipoyl)lysine + [ACP]
Octanoyl-[acyl-carrier protein] + a [lipoyl-carrier protein]-L-lysine => Hydrogen ion + a holo-[acyl-carrier protein] + Protein N6-(octanoyl)lysine
an acetyl-[acp] + a [lipoyl-carrier protein]-L-lysine => a [lipoyl-carrier protein] N6-octanoyl-L-lysine + Hydrogen ion + a holo-[acyl-carrier protein]
Hydrogen ion + Octanoyl-ACP (n-C8:0ACP) => acyl carrier protein + octanoate (protein bound)
Gcv-H => Octanoylated-Gcv-H + Hydrogen ion

Metabolites
Hydrogen ion

Gene Ontology
Component: cell part; cytoplasm; intracellular part
Function: acyltransferase activity; catalytic activity; octanoyltransferase activity; transferase activity; transferase activity, transferring acyl groups; transferase activity, transferring acyl groups other than amino-acyl groups
Process: cellular metabolic process; coenzyme metabolic process; cofactor metabolic process; lipoate biosynthetic process; lipoic acid biosynthetic process; lipoic acid metabolic process; macromolecule metabolic process; macromolecule modification; metabolic process; protein modification process